oleoyl-[acyl-carrier-protein] hydrolase
KEGG reaction R02814

Equation
Oleoyl-[acyl-carrier protein] + H2O <=> Acyl-carrier protein + (9Z)-Octadecenoic acid

Compounds
  H2O (C00001, H2O)
  Acyl-carrier protein (C00229, HSR)
  (9Z)-Octadecenoic acid (C00712, C18H34O2)
  Oleoyl-[acyl-carrier protein] (C01203, C18H33OSR)

Substrate-product pairs
  (9Z)-Octadecenoic acid / Oleoyl-[acyl-carrier protein] (RC00014)
  Acyl-carrier protein / Oleoyl-[acyl-carrier protein] (RC00039)

Pathways
  Fatty acid biosynthesis (map00061)

Enzymes
  oleoyl-[acyl-carrier-protein] hydrolase (EC 3.1.2.14)

Orthologs
  fatty acyl-ACP thioesterase A (FATA, K10782): Arabidopsis FaTA, AT4G13050

Cross-references
  RHEA: 15060
